Pathway figure: Cancer Stem Cell-Derived Exosomes in Cancer Progression
Paper: The Role of Cancer Stem Cell-Derived Exosomes in Cancer Progression. Xueting Li, et al. Stem Cells Int. 2022;2022:9133658. PMC9095362, F5

Caption: CSC-Exos play a role in the regulation of the tumor microenvironment (TME). Exosomes derived from pancreatic cancer (PaCa) cells are rich of miR-155 and promote the differentiation of fibroblasts into cancer-associated fibroblasts (CAFs) by downregulating the level of TP53INP1 protein in fibroblasts. Proteins carried by CSC-Exos, such as HSP72 and HSP70, target downstream Toll-like receptor 2 (TLR2) to activate myeloid-derived suppressor cells (MDSCs) to promote the formation of the TME. miR-92a loaded in exosomes derived from K562 tumor cells interacts with the proangiogenic protein integrin α5, causing endothelial cell (EC) migration and primitive vascular lumen formation. Breast cancer-derived exosomes contain miR-105, which downregulates the expression of ZO-1 to increase the permeability of tumor blood vessels in the TME. Gastric cancer cell-derived exosomes (GC-Exos) carry TGF-β, which induces human umbilical cord mesenchymal stem cells (hucMSCs) to differentiate into CAFs through the TGF-β/Smad pathway. Epidermal growth factor receptor (EGFR) and human epidermal growth factor receptor (HER-2) riched in CSC-Exos activate the MAPK signaling pathway of monocytes and inhibit the cleavage of caspases, which contributes to the formation of tumor-associated macrophages (TAMs).
